An enzyme class
Reactions measured:
- O-Phospho-L-serine + Sulfite <-> Phosphate + L-Cysteate

EC 2.5.1.76, cysteate synthase (SABIO-RK enzyme)
Other names: sulfite:O-phospho-L-serine sulfotransferase (phosphate-hydrolysing, L-cysteate-forming)
Class: Transferases > Transferring alkyl or aryl groups, other than methyl groups > Transferring alkyl or aryl groups, other than methyl groups